Flupentixol (INN)
KEGG drug D01044
Also called: Flupenthixol; Depixol (TN)

## Properties
Formula: C23H25F3N2OS
Exact mass: 434.1640
Mol weight: 434.52

## Efficacy
Antipsychotic, Dopamine receptor antagonist

## Targets
DRD1
DRD2

## Pathways of the targets
Neuroactive ligand-receptor interaction (hsa04080)
Dopaminergic synapse (hsa04728)

## Class
Neuropsychiatric agent
DG01478  Dopamine antagonist

## Classification
Anatomical Therapeutic Chemical (ATC) classification > N NERVOUS SYSTEM > N05 PSYCHOLEPTICS > N05A ANTIPSYCHOTICS > N05AF Thioxanthene derivatives > N05AF01 Flupentixol
Drug groups > Neuropsychiatric agent > DG01478  Dopamine antagonist > DG00893  Flupentixol
Target-based classification of drugs > G Protein-coupled receptors > Rhodopsin family > Dopamine > DRD1
Target-based classification of drugs > G Protein-coupled receptors > Rhodopsin family > Dopamine > DRD2

## Comment
Thioxanthene derivative
ATC code: N05AF01
Chemical structure group: DG00893

## Cross-references
CAS: 2709-56-0
PubChem: 7848107
ChEBI: 5121
LigandBox: D01044
J-GLOBAL: J9.515J
